Possible Homo sapiens genes, matched automatically to the figure's text: IRS2, IGF1, IGF1R, SIRT1, SRC, MANF, EGF, HGF, BAX, IL16, HMGB1, HMGA2, SAMD9L, TFEB

Caption: The PI3K/AKT signalling pathway plays an important role in DK, DED and keratitis. Many exogenous or endogenous molecules affect the development of corneal diseases through the PI3K/AKT signalling pathway. Furthermore, many newly discovered drugs alleviate these corneal diseases by regulating the PI3K/AKT signalling pathway. This figure uses different colours to indicate different corneal diseases and clarify the complex signalling network in CECs. In DK, hyperglycaemia induces insulin production, promotes the activation of the PI3K/AKT signalling pathway, and inhibits cell apoptosis. On the other hand, hyperglycaemia increases ROS levels. It inhibits IGF1 receptor, EGFR-ErbB2, TGF-β, GPCR, and other AKT upstream molecules, inducing cell apoptosis and inhibiting corneal wound healing. DED-induced hyperosmolarity inhibits the PI3K/AKT pathway and activates cell apoptosis and autophagy, leading to corneal inflammation. CsA and AST were also discovered reverse the changes caused by DED through the PI3K/AKT pathway. However, in noninfectious and infectious keratitis, overactivated AKT promotes inflammation. LPS, NM, and EPS-II increase the levels of inflammation-related proteins by activating the PI3K/AKT pathway. Moreover, as potential drugs, AA, C3G, and other molecules inhibit inflammation through the PI3K/AKT pathway. In particular, in viral keratitis, the PI3K/AKT pathway is also an important target for regulating viral (HSV-1) replication. GPCR, G protein-coupled receptor; AA, asiatic acid; NM, Nitrogen mustard; NAC, N-acetyl cysteine; MANF, Mesencephalic astrocyte-derived neurotrophic factor; TFEB, Transcription factor; PERK, Protein kinase RNA- like endoplasmic reticulum kinase; CHOP, C/EBP-homologous protein; VEGF, Vascular endothelial growth factor; COX2, Cyclooxygenase 2; CF, cathepsin F; HSV-1, herpes simplex virus type 1.
Paper: The role of the PI3K/AKT signalling pathway in the corneal epithelium: recent updates. Kuangqi Chen, et al. Cell Death Dis. 2022 May;13(5):513. PMC9156734, F3
Pathway figure: Roles of different molecules related to the PI3K/AKT pathway in CECs in diseases and therapeutic strategies
